DSB repair via homologous recombination
Organism: Saccharomyces cerevisiae S288C
Type: Gene Ontology causal activity model

Activities:
1. protein-macromolecule adaptor activity, enabled by RAD52 [PMID 9353267]
   input: RAD51 [PMID 9353267]
   occurs in: site of double-strand break [PMID 12887907]
   part of: DNA recombinase assembly [PMID 11459983]
   directly positively regulates (+) step 7 (RAD51 DNA strand exchange activity) [PMID 9353267]
2. protein-macromolecule adaptor activity, enabled by CPX-3139 (made of RAD55, RAD57) [PMID 22020281, PMID 9159392]
   input: RAD51 [PMID 22020281]
   part of: DNA recombinase assembly [PMID 11459983, PMID 12887906, PMID 14765116]
   directly negatively regulates (-) step 3 (SRS2 ATP-dependent protein-DNA complex displacement activity) [PMID 22020281]
   directly positively regulates (+) step 7 (RAD51 DNA strand exchange activity) [PMID 9159392]
3. ATP-dependent protein-DNA complex displacement activity, enabled by SRS2 [PMID 12748644, PMID 12748645]
   input: RAD51 [PMID 12748645]
   occurs in: nucleus [PMID 19506039]
   part of: DNA recombinase disassembly [PMID 12748644, PMID 12748645]
   directly negatively regulates (-) step 7 (RAD51 DNA strand exchange activity) [PMID 12748644, PMID 12748645]
4. single-stranded DNA binding, enabled by RFA1 (part of DNA replication factor A complex) [PMID 8804316]
   occurs in: site of double-strand break [PMID 12887907]
   part of: double-strand break repair via homologous recombination [PMID 9679065]
   directly negatively regulates (-) step 7 (RAD51 DNA strand exchange activity) [PMID 9065463, PMID 9159392, PMID 9353267]
5. DNA translocase activity, enabled by RAD54 [PMID 32502392]
   occurs in: site of double-strand break [PMID 12887907]
   part of: double-strand break repair via homologous recombination [PMID 12887906]
   directly positively regulates (+) step 7 (RAD51 DNA strand exchange activity) [PMID 9590697]
6. single-stranded DNA binding, enabled by RFA1 (part of DNA replication factor A complex) [PMID 8804316]
   occurs in: site of double-strand break [PMID 12887907]
   part of: double-strand break repair via homologous recombination [PMID 9679065]
   directly positively regulates (+) step 7 (RAD51 DNA strand exchange activity) [PMID 9065463, PMID 9353267]
7. DNA strand exchange activity, enabled by RAD51 [PMID 8066464]
   occurs in: site of double-strand break [PMID 12887906]
   part of: double-strand break repair via homologous recombination [PMID 8066464]

Gene products: CPX-3139, RAD51, RAD52, RAD54, RAD55, RAD57, RFA1, SRS2